Reaction: Putrescine Dihydrochloride [side 1] = Putrescine Dihydrochloride [side 2]
Mass and charge balanced. Transport between compartments.
Compounds:
- Putrescine Dihydrochloride (MNXM680942; seedM:cpd30650)

The same reaction in each source database:
- ModelSEED: Putrescine Dihydrochloride [inside] = Putrescine Dihydrochloride [outside]

Names: TrnRxn_cpd30650

Source identifiers: ModelSEED rxn39224
MetaNetX MNXR182827
